Reaction class: C1b-C1c:*-O1a:C1c+C6a-C1c+C6a
KEGG reaction class RC01068 (atom-type changes at the reaction centre, the different atoms and the matched atoms)

[Substrate-product pairs]
  Peptide L-aspartate / Peptide 3-hydroxy-L-aspartate

[Reactions]
  Peptide L-aspartate + 2-Oxoglutarate + Oxygen <=> Peptide 3-hydroxy-L-aspartate + Succinate + CO2 (R04073)
